A KEGG ortholog group

Functional classification:
* KEGG Orthology (KO) > Brite Hierarchies > Protein families: genetic information processing > Ribosome biogenesis
* Ribosome biogenesis > Eukaryotic type > 90S particles > RNase

The ortholog described above: RNA exonuclease 4
KEGG ortholog K18327
Symbol: REXO4, REX4
EC: 3.1.-.-

Genes in model organisms:
* Homo sapiens (human): REXO4
* Mus musculus (house mouse): Rexo4
* Drosophila melanogaster (fruit fly): CG6833
* Caenorhabditis elegans (nematode): Y17G7B.12
* Saccharomyces cerevisiae (budding yeast): REX4
* Arabidopsis thaliana (thale cress): AT3G15080
* Rattus norvegicus (rat): Rexo4
* Danio rerio (zebrafish): rexo4
* Schizosaccharomyces pombe (fission yeast): rex4
* Oryza sativa japonica (Japanese rice): 4345430

Cross-references:
* COG: COG0847

References:
* Faber AW et al. The RNA catabolic enzymes Rex4p, Rnt1p, and Dbr1p show genetic interaction with trans-acting factors involved in processing of ITS1 in Saccharomyces cerevisiae pre-rRNA. RNA 10:1946-56 (2004) doi:10.1261/rna.7155904
